Text mining of the figure suggests these Homo sapiens genes: VEGFA, FGF2, FRS2, JAK2, STAT3, PIGF, PDGFB, MIR106B, MMP9, MMP2, MMP7, MMP1
Text mining of the figure suggests these Mus musculus genes: Mir206, Vegfa, Mir497, Fgf2, Frs2, Jak2, Hif1a, Stat3, Apk, Pigf, Pdgfb, Mir106b, Mmp9, Mmp2, Mmp7

Caption: The interplay between different proangiogenic factors and their corresponding modulatory microRNAs. VEGF-A, the chief proangiogenic entity, activates PI3K/Akt, ERK1/2 and JAK2/STAT3. Phosphorylated STAT3 leads to HIF-1α activation, which further increases VEGF-A levels through an autocrine loop. FGF2 activates PLC-γ1, uPA and FRS2. Downstream effectors of FRS2 include the MAPK pathway PI3K/Akt and STAT3. Both VEGF-A and FGF2 are capable of activating a number of MMPs, such as MMP-1,2,7,9, which degrade the ECM and promote angiogenesis. Another major player in angiogenesis is considered to be hypoxia, which exerts its molecular effects through HIF-1α, the hypoxic master regulator. HIF-1α promotes the expression of a number of proangiogenic factors—PlGF, PDGFB and VEGF-A.
Paper: Beyond Conventional: The New Horizon of Anti-Angiogenic microRNAs in Non-Small Cell Lung Cancer Therapy. Alexandru Tirpe, et al. Int J Mol Sci. 2020 Nov;21(21):8002. PMC7663714, F2
Pathway figure: Interplay between different proangiogenic factors and their corresponding modulatory microRNAs
